MF63 compound
Homo sapiens, Comparative Toxicogenomics Database, MeSH C526699

Interactions in context:
- MF63 compound affects the reaction [Chlorpyrifos affects the expression of CTNNB1 protein] (PMID 34424684)
- MF63 compound affects the reaction [Chlorpyrifos affects the activity of GSK3B protein] (PMID 34424684)
